Maftivimab (USAN)
KEGG drug D11450

[Properties]
* Formula: C6368H9886N1706O2008S46
* Exact mass: 143857.1063
* Mol weight: 143945.94
* Type: Peptide Monoclonal antibody
* Sequence: (Heavy chain) EVQLVESGGG LVQPGGSLRL SCAASGFTSS SYAMNWVRQA PGKGLEWVST ISGMGGSTYY ADSVKGRFTI SRDNSKNTLY LQMNSLRAED TAVYYCAKRG YPHSFDIWGQ GTMVTVSSAS TKGPSVFPLA PSSKSTSGGT AALGCLVKDY FPEPVTVSWN SGALTSGVHT FPAVLQSSGL YSLSSVVTVP SSSLGTQTYI CNVNHKPSNT KVDKKVEPKS CDKTHTCPPC PAPELLGGPS VFLFPPKPKD TLMISRTPEV TCVVVDVSHE DPEVKFNWYV DGVEVHNAKT KPREEQYNST YRVVSVLTVL HQDWLNGKEY KCKVSNKALP APIEKTISKA KGQPREPQVY TLPPSRDELT KNQVSLTCLV KGFYPSDIAV EWESNGQPEN NYKTTPPVLD SDGSFFLYSK LTVDKSRWQQ GNVFSCSVMH EALHNHYTQK SLSLSPGK (Light chain) DIQMTQSPSS LSASVGDRVT ITCRASQSIS SFLNWYQQKP GKAPKLLIYA ASSLQSGVPS RFSGSGSGTD FTLTISSLQP EDFAYTTCQQ SYSTLTFGQG TRLEIKRTVA APSVFIFPPS DEQLKSGTAS VVCLLNNFYP REAKVQWKVD NALQSGNSQE SVTEQDSKDS TYSLSSTLTL SKADYEKHKV YACEVTHQGL SSPVTKSFNR GEC (Disulfide bridge: H22-H96, H145-H201, H221-L213, H227-H'227, H230-H'230, H262-H322, H368-H426, H'22-H'96, H'145-H'201, H'221-L'213, H'262-H'322, H'368-H'426, L23-L88, L133-L193, L'23-L'88, L'133-L'193)

[Efficacy]
* Antiviral

[Targets]
* Zaire ebolavirus glycoprotein

[Pathways of the targets]
* Viral genome structure (ko03230)

[Classification]
* Antimicrobials > Antivirals > Entry, fusion or uncoating inhibitor > Ebolavirus glycoprotein

[Comment]
* Treatment of Ebola virus disease
* Product (mixture): D11922<US>

[Cross-references]
* CAS: 2135632-36-7
* PubChem: 384585427
